ADP-ribosyl cyclase/cyclic ADP-ribose hydrolase (UniProt P29241, HMDBP12413); also called 2'-phospho-ADP-ribosyl cyclase, 2'-phospho-ADP-ribosyl cyclase/2'-phospho-cyclic-ADP-ribose transferase, 2'-phospho-cyclic-ADP-ribose transferase, ADP-ribosyl cyclase, NAD glycohydrolase, NAD(+) nucleosidase, ADPRC, ADRC, NADase

Organism: Aplysia californica
EC: 3.2.2.-, 2.4.99.20
Specific function: Synthesizes the second messengers cyclic ADP-ribose and nicotinate-adenine dinucleotide phosphate, the former a second messenger for calcium mobilization from endoplasmic reticulum. Also has cADPr hydrolase activity.
Domains: Rib_hydrolayse (PF02267)

Associated metabolites
Cyclic ADP-ribose

Gene Ontology
Biological process: single fertilization
Cellular component: cytoplasmic vesicle
Molecular function: transferase activity; NAD(P)+ nucleosidase activity; NAD+ nucleotidase, cyclic ADP-ribose generating

References
PMID 1471258, PMID 11829748, PMID 1650255, PMID 10861229, PMID 1650254, PMID 8901875